Operon: rdlD
Species: Escherichia coli K-12 MG1655
Database: RegulonDB 14.5
Location: 3700136-3700199, forward strand
Promoter sequences: the transcription start is the capital letter

Genes in order:
1. rdlD (b4454): antisense regulatory RNA RdlD

Transcription units:
- rdlD, from promoter rdlDp (sigma70), start 0 from rdlD, sequence tgcgaacgtcatatagccgcctgtgttgtaatgacaacgtttcgcggctattcttgagtgGtctagagtcaagattagccc. Strong evidence, PMID 12123448.
